col1a1b (ZFIN:ZDB-GENE-030131-4400)
Organism: Danio rerio
Type: Gene Ontology causal activity model

Annotated activities:
- col1a1b acts causally upstream of or within skeletal system development [PMID 28835471]